Organism: Homo sapiens
Source: PhosphoSitePlus regulatory sites

Modified sites with a known effect (1):
- S432 phosphorylation: THQGRSSsSGHYVSW | domain UCH | function: protein degradation; ubiquitination | note: regulate the UPS in a ubiquitin-dependent manner,  regulate global 273 protein degradation | PMID 26523394

Protein: USP14 (ubiquitin specific peptidase 14)
Protein type: DEUBIQUITINASE; EC 3.4.19.12; Protease; Ubiquitin conjugating system; Ubiquitin-specific protease
UniProt: P54578
